cardiolipin biosynthesis (BRENDA pathway; reactions matched in BKMS-react)

- phosphatidylglycerophosphatase (EC 3.1.3.27) [Homo sapiens PTPMT1; Mus musculus Ptpmt1; Saccharomyces cerevisiae S288C GEP4; Escherichia coli K-12 pgpA, pgpB, pgpC; Arabidopsis thaliana PGPP1, PTPMT1, PTPMT2; Bacillus subtilis subsp. subtilis str. 168 pgpB, pgpP]: phosphatidylglycerophosphate + H2O = phosphatidylglycerol + phosphate
   note: natural substrates, generic
   ids: KEGG R02029; MetaCyc PGPPHOSPHA-RXN; BRENDA BR11741,BS446527
- CDP-diacylglycerol-glycerol-3-phosphate 1-phosphatidyltransferase (EC 2.7.8.5) [Homo sapiens PGS1; Mus musculus Pgs1; Saccharomyces cerevisiae S288C PGS1; Escherichia coli K-12 pgsA; Arabidopsis thaliana PGPS1, PGPS2; Bacillus subtilis subsp. subtilis str. 168 pgsA]; CDP-diacylglycerol-serine O-phosphatidyltransferase (EC 2.7.8.8) [Saccharomyces cerevisiae S288C CHO1; Escherichia coli K-12 pssA; Bacillus subtilis subsp. subtilis str. 168 pssA]: CDP-diacylglycerol + sn-glycerol 3-phosphate = CMP + 1-(3-sn-phosphatidyl)-sn-glycerol 3-phosphate
   note: natural substrates
   ids: KEGG R01801; MetaCyc PHOSPHAGLYPSYN-RXN; SABIO-RK 276; BRENDA BR47986,BS358731
-  (EC 2.7.8); cardiolipin synthase (CMP-forming) (EC 2.7.8.41) [Homo sapiens CRLS1; Mus musculus Crls1; Saccharomyces cerevisiae S288C CRD1; Arabidopsis thaliana CLS]; cardiolipin synthase A (EC 2.7.8.B10): a phosphatidylglycerol + a phosphatidylglycerol = a cardiolipin + glycerol
   note: natural substrates, generic
   ids: KEGG R07390; MetaCyc CARDIOLIPSYN-RXN; BRENDA BR51129
-  (EC 2.7.8); cardiolipin synthase (CMP-forming) (EC 2.7.8.41) [Homo sapiens CRLS1; Mus musculus Crls1; Saccharomyces cerevisiae S288C CRD1; Arabidopsis thaliana CLS]; cardiolipin synthase C (EC 2.7.8.B11): a phosphatidylglycerol + a phosphatidylethanolamine = a cardiolipin + ethanolamine
   note: natural substrates, generic
   ids: MetaCyc RXN0-7012; BRENDA BR51130
- cardiolipin synthase (CMP-forming) (EC 2.7.8.41) [Homo sapiens CRLS1; Mus musculus Crls1; Saccharomyces cerevisiae S288C CRD1; Arabidopsis thaliana CLS]: a CDP-diacylglycerol + a phosphatidylglycerol = a cardiolipin + CMP
   note: natural substrates
   ids: KEGG R02030; MetaCyc RXN-8141; SABIO-RK 2058; BRENDA BR51131
Gene names in square brackets are Swiss-Prot proteins with that EC number.